Organism: Salmonella choleraesuis (strain SC-B67)

Sub-pathway: (R)-lactate from methylglyoxal
Step 2 of 2: Hydroxyacylglutathione hydrolase, gene gloB (SCH_0257), UniProt Q57SZ8, EC 3.1.2.6
  an S-(2-hydroxyacyl)glutathione + H2O = a 2-hydroxy carboxylate + glutathione + H(+) [RHEA:21864]
  Cofactors: Zn(2+)
  Evidence for the pathway: by sequence model

Pathway: methylglyoxal degradation (secondary metabolite metabolism) in Salmonella choleraesuis (strain SC-B67).
